TMED10: pathway-derived functional interactions
Reactome functional interaction network. Organism: Homo sapiens.

TMED10 is acted on by [catalysis] CSNK1D.
TMED10 is acted on by [expression control] YY1.
TMED10 is functionally linked, without direction, to [same complex, same reaction] TRAPPC2B.
TMED10 is functionally linked, without direction, to [same complex, shared input] ACTR10, ACTR1A, ANK1, ANK2, ANK3, ARCN1, ARF4, ARFGAP1, ARFGAP2, ARFGAP3, BET1, BET1L, BNIP1, CAPZA1, CAPZA2, CAPZA3, CAPZB, CD55, CD59, CENPE, COG1, COG2, COG3, COG4, COG5, COG6, COG7, COG8, COPA, COPB1, COPB2, COPE, COPG1, COPG2, COPZ1, COPZ2, DCTN1, DCTN2, DCTN3, DCTN4, DCTN5, DCTN6, DYNC1H1, DYNC1I1, DYNC1I2, DYNC1LI1, DYNC1LI2, DYNLL1, DYNLL2, FOLR1, GBF1, GOLGA2, GOLGB1, GORASP1, GOSR1, GOSR2, INS, KDELR1, KDELR2, KDELR3, KIF11, KIF15, KIF18A, KIF22, KIF23, KIF26A, KIF2A, KIF2B, KIF2C, KIF3A, KIF3B, KIF3C, KIF4A, KIF4B, KIF5A, KIFAP3, KLC1, KLC2, NBAS, RAB1A, RAB1B, RACGAP1, RINT1, SAR1B, SEC13, SEC16A, SEC16B, SEC22B, SEC23A, SEC23IP, SEC24A, SEC24B, SEC24C, SEC24D, SEC31A, SPTA1, SPTAN1, SPTB, SPTBN1, SPTBN2, SPTBN4, SPTBN5, STX18, STX5, SURF4, TFG, TMED2, TMED3, TMED7, TMED9, TMEM115, TRAPPC1, TRAPPC10, TRAPPC2L, TRAPPC3, TRAPPC4, TRAPPC5, TRAPPC6A, TRAPPC6B, TRAPPC9, USE1, USO1, YKT6, ZW10.
TMED10 is functionally linked, without direction, to [shared input] SCFD1.